Pathway figure: KEGG analysis of hsa-miR-210 target genes
Paper: Up-Regulation of hsa-miR-210 Promotes Venous Metastasis and Predicts Poor Prognosis in Hepatocellular Carcinoma. Jia Ji, et al. Front Oncol. 2018;8:569. PMC6287006, F5
Automatic matches of the figure's words to Homo sapiens gene names (unchecked): INHBB, SMAD6, PDK1, ACVR1B, AP2A2, GIT2, E2F3, RAB31, MAPK1, EHD3, FGFR1, KSR1, ARF1, IP6K3, PIK3R5, CYTH1, SYNGAP1, DGKQ, CSF1, EFNA3, INPP5A, DGKH, KIF5A

Caption: KEGG analysis of hsa-miR-210 target genes. The circle represents target genes; the diamonds represent signaling pathways. Circles with the same color with diamonds indicate the target genes participating in the corresponding signaling pathways. The relationship between each signaling pathway and each gene is represented by a gray line. The network was generated by Cytoscape_3.5.1.
